Target: DNAAF9
Organism: Homo sapiens
Identifier: Q5TEA3
Protein name: Dynein axonemal assembly factor 9

Regulation collected from pathway and interaction resources:
1. AR (Androgen receptor) regulates transcription of DNAAF9 [HTRIdb; PMID 20610535]
2. FOXP3 (Forkhead box protein P3) regulates transcription of DNAAF9 [HTRIdb; PMID 20554955]

Intercellular roles and location: intracellular